Reaction: N-acetyl-alpha-D-glucosamine 1-phosphate (MNXM1105798) + H(+) (MNXM1) + ADP (MNXM40333) = N-acetyl-beta-D-glucosamine (MNXM2138) + ATP (MNXM3)
Mass and charge balanced.
Compounds:
- N-acetyl-alpha-D-glucosamine 1-phosphate (MNXM1105798; chebi:57776), C8H14NO9P, charge -2, SMILES CC(=O)N[C@H]1[C@@H](OP(=O)([O-])[O-])O[C@H](CO)[C@@H](O)[C@@H]1O
- H(+) (MNXM1; mnx:PROTON), H, charge 1, SMILES [H+]
- ADP (MNXM40333; chebi:456216), C10H12N5O10P2, charge -3, SMILES NC1=NC=NC2=C1N=CN2[C@@H]1O[C@H](COP(=O)([O-])OP(=O)([O-])[O-])[C@@H](O)[C@H]1O
- N-acetyl-beta-D-glucosamine (MNXM2138; chebi:28009), C8H15NO6, charge 0, SMILES CC(=O)N[C@@H]1[C@@H](O)[C@H](O)[C@@H](CO)O[C@H]1O
- ATP (MNXM3; chebi:30616), C10H12N5O13P3, charge -4, SMILES NC1=NC=NC2=C1N=CN2[C@@H]1O[C@H](COP(=O)([O-])OP(=O)([O-])OP(=O)([O-])[O-])[C@@H](O)[C@H]1O

The same reaction in each source database:
- ModelSEED: ATP + N-Acetyl-beta-D-glucosamine = ADP + H+ + N-Acetyl-alpha-D-glucosamine 1-phosphate

Names: ATP:N-acetyl-D-glucosamine 1-phosphotransferase; R08968; N-acetylhexosamine 1-kinase
EC numbers: 2.7.1.162 (N-acetylhexosamine 1-kinase)
Source identifiers: ModelSEED rxn15882
MetaNetX MNXR173620
